Curated chemical-gene interactions, Comparative Toxicogenomics Database
Organism: Cricetulus griseus

The compound results in increased phosphorylation of protein:
- H2AX (PMID 24743697)

Compound: tert-Butylhydroperoxide (MeSH D020122)
